diphenylarsinic acid
Macaca fascicularis, Comparative Toxicogenomics Database, MeSH C493087

Effects on cell and tissue processes:
- diphenylarsinic acid results in increased positive regulation of cellular extravasation, in Liver, Leukocytes (PMID 29743440)
